Pathway: D-alanine degradation
Organism: Brucella anthropi (strain ATCC 49188 / DSM 6882 / CCUG 24695 / JCM 21032 / LMG 3331 / NBRC 15819 / NCTC 12168 / Alc 37) (Ochrobactrum anthropi)

Class: Amino-acid degradation

Sub-pathway: NH(3) and pyruvate from D-alanine
Step 1 of 1: D-amino acid dehydrogenase, gene dadA (Oant_1444), UniProt A6WYV7, EC 1.4.99.-
  a D-alpha-amino acid + A + H2O = a 2-oxocarboxylate + AH2 + NH4(+) [RHEA:18125]
  Cofactors: FAD
  Function: Oxidative deamination of D-amino acids.
